MNXR99441: fatty acid synthase - hexa-methyl octacosanoic acid

Reaction: (S)-methylmalonyl-CoA (MNXM1107904) + Penta-methyl hexacosanoate (MNXM6374) + 2 NADPH (MNXM738702) = CO2 (MNXM13) + 2 NADP(+) (MNXM5) + CoA (MNXM727276) + Hexa-methyl octacosanoate (MNXM7420) + H2O (WATER)
Not balanced or not checked.
Compounds:
- (S)-methylmalonyl-CoA (MNXM1107904; chebi:57327), C25H35N7O19P3S, charge -5, SMILES C[C@@H](C(=O)[O-])C(=O)SCCNC(=O)CCNC(=O)[C@H](O)C(C)(C)COP(=O)([O-])OP(=O)([O-])OC[C@H]1O[C@@H](N2C=NC3=C2N=CN=C3N)[C@H](O)[C@@H]1OP(=O)([O-])[O-]
- Penta-methyl hexacosanoate (MNXM6374; biggM:pmhexc)
- NADPH (MNXM738702; chebi:57783), C21H26N7O17P3, charge -4, SMILES NC(=O)C1=CN([C@@H]2O[C@H](COP(=O)([O-])OP(=O)([O-])OC[C@H]3O[C@@H](N4C=NC5=C4N=CN=C5N)[C@H](OP(=O)([O-])[O-])[C@@H]3O)[C@@H](O)[C@H]2O)C=CC1
- CO2 (MNXM13; chebi:16526), CO2, charge 0, SMILES O=C=O
- NADP(+) (MNXM5; chebi:58349), C21H25N7O17P3, charge -3, SMILES NC(=O)C1=CC=C[N+]([C@@H]2O[C@H](COP(=O)([O-])OP(=O)([O-])OC[C@H]3O[C@@H](N4C=NC5=C4N=CN=C5N)[C@H](OP(=O)([O-])[O-])[C@@H]3O)[C@@H](O)[C@H]2O)=C1
- CoA (MNXM727276; chebi:57287), C21H32N7O16P3S, charge -4, SMILES CC(C)(COP(=O)([O-])OP(=O)([O-])OC[C@H]1O[C@@H](N2C=NC3=C2N=CN=C3N)[C@H](O)[C@@H]1OP(=O)([O-])[O-])[C@@H](O)C(=O)NCCC(=O)NCCS
- Hexa-methyl octacosanoate (MNXM7420; biggM:hmocta)
- H2O (WATER; mnx:WATER), H2O, charge 0, SMILES [H]O[H]

The same reaction in each source database:
- BiGG FASm2601: CO2 CO2 + Coenzyme A + H2O H2O + 2 Nicotinamide adenine dinucleotide phosphate + Hexa-methyl octacosanoate = 3 H+ + (S)-Methylmalonyl-CoA + 2 Nicotinamide adenine dinucleotide phosphate - reduced + Penta-methyl hexacosanoate
- ModelSEED rxn10702 (fatty acid synthase - hexa-methyl octacosanoic acid; FASm2601): 2 NADPH + 3 H+ + D-methylmalonyl-CoA + penta-methyl hexacosanoate = H2O + 2 NADP + CoA + CO2 + hexa-methyl octacosanoate
